Organism: Homo sapiens

Regulation collected from pathway and interaction resources:
1. ELANE (Neutrophil elastase) activates [this gene product] [HINT, HPRD, Wang; PMID 10702419, 18421166]
2. Signalling regulators without a cited paper, each inhibits [this gene product]: IRF1 [Wang]
3. Signalling regulators without a cited paper, each activates [this gene product]: SFTPA2 [Wang]
4. STAT3 (Signal transducer and activator of transcription 3) induces transcription of [this gene product] [NTNU.Curated, TFactS; PMID 16293640, 20039267]
5. IRF1 (Interferon regulatory factor 1) represses transcription of [this gene product] [ExTRI, NTNU.Curated, TRRUST, DoRothEA confidence D; PMID 10498899]
6. KLF9 (Krueppel-like factor 9) induces transcription of [this gene product] [ExTRI, NTNU.Curated; PMID 16384861]
7. NR3C1 (Glucocorticoid receptor) induces transcription of [this gene product] [ExTRI, NTNU.Curated; PMID 15464020]
8. PGR (Progesterone receptor) induces transcription of [this gene product] [ExTRI, NTNU.Curated; PMID 16384861]
9. RUNX2 (Runt-related transcription factor 2) induces transcription of [this gene product] [NTNU.Curated; PMID 23287548]
10. STAT1 (Signal transducer and activator of transcription 1-alpha/beta) induces transcription of [this gene product] [ExTRI, NTNU.Curated, PAZAR, DoRothEA confidence D; PMID 24285265]
11. STAT5A (Signal transducer and activator of transcription 5A) induces transcription of [this gene product] [TFactS; PMID 16293640]
12. STAT5B (Signal transducer and activator of transcription 5B) induces transcription of [this gene product] [TFactS; PMID 16293640]
13. hsa-miR-146;hsa-miR-146a targets the mRNA of [this gene product] [miRTarBase; PMID 20110513]
14. Binding partners, no direction known: FAM9B [HuRI, IntAct; PMID 25416956, 32296183]; GRN [HPRD, InnateDB, SPIKE; PMID 12526812, 16713569]; SGTA [HuRI, IntAct; PMID 25416956, 32296183]

Intercellular roles and location: ecm, ecm regulator, extracellular, intracellular, secreted, secreted peptidase inhibitor

Target: SLPI
Identifier: P03973
Protein name: Antileukoproteinase